# HIPK3
Organism: Homo sapiens
Identifier: Q9H422
Protein name: Homeodomain-interacting protein kinase 3

Regulation collected from pathway and interaction resources:
Signalling regulators without a cited paper, each activates HIPK3: RASSF3, RASSF5 [KEGG]
STAT6 (Signal transducer and activator of transcription 6) regulates transcription of HIPK3 [PAZAR; PMID 21828071]
hsa-miR-106a targets the mRNA of HIPK3 [miRTarBase; PMID 17575136]
hsa-miR-187 targets the mRNA of HIPK3 [miRTarBase; PMID 24149837]
hsa-miR-19b-3p targets the mRNA of HIPK3 [miRTarBase; PMID 17575136]
hsa-miR-20b-5p targets the mRNA of HIPK3 [miRTarBase; PMID 17575136]
hsa-miR-21 targets the mRNA of HIPK3 [miRecords; PMID 17991735]
hsa-miR-326 targets the mRNA of HIPK3 [miRTarBase; PMID 34135597]
hsa-miR-338 targets the mRNA of HIPK3 [miRTarBase; PMID 33105143]
hsa-miR-378;hsa-miR-378* targets the mRNA of HIPK3 [ncRDeathDB; PMID 24680769]
hsa-miR-378a-3p targets the mRNA of HIPK3 [ncRDeathDB; PMID 24680769]
hsa-miR-378b targets the mRNA of HIPK3 [ncRDeathDB; PMID 24680769]
hsa-miR-378c targets the mRNA of HIPK3 [ncRDeathDB; PMID 24680769]
hsa-miR-378d targets the mRNA of HIPK3 [ncRDeathDB; PMID 24680769]
hsa-miR-378e targets the mRNA of HIPK3 [ncRDeathDB; PMID 24680769]
hsa-miR-378f targets the mRNA of HIPK3 [ncRDeathDB; PMID 24680769]
hsa-miR-378g targets the mRNA of HIPK3 [ncRDeathDB; PMID 24680769]
hsa-miR-378h targets the mRNA of HIPK3 [ncRDeathDB; PMID 24680769]
hsa-miR-378i targets the mRNA of HIPK3 [ncRDeathDB; PMID 24680769]
hsa-miR-378j targets the mRNA of HIPK3 [ncRDeathDB; PMID 24680769]
hsa-miR-599 targets the mRNA of HIPK3 [miRTarBase; PMID 32189968]
hsa-miR-92a-3p targets the mRNA of HIPK3 [miRTarBase; PMID 17575136]
Binding partners, no direction known: CREB1 [SPIKE; PMID 20936779]; GLUL [SPIKE; PMID 20936779]; GRB2 [SPIKE; PMID 20936779]; UBE2I [SPIKE; PMID 20936779]

Intercellular roles and location: intracellular, receptor
NetPath pathways: Androgen receptor (AR); Epidermal growth factor receptor (EGFR)